CHMP1A (Homo sapiens): relations recorded in Comparative Toxicogenomics Database
Gene-to-gene relations here were derived automatically, often by joining two papers through a shared chemical. They need not mean that one gene acts on the other.

CHMP1A has its expression controlled by FGF2 [PMID 37664457]; INS [PMID 28628672].
CHMP1A has its state changed by OGA.
CHMP1A is affected by 3-isobutyl-1-methyl-7H-xanthine [PMID 28628672]; 4,4'-sulfonyldiphenol [PMID 34186270]; Aflatoxin B2 alpha [PMID 30157460]; Glyphosate [PMID 35377194]; Selenium [PMID 19244175]; acetylsalicylic acid [PMID 14976132]; benzene [PMID 19162166]; benzo[a]pyrene [PMID 30157460]; benzo[e]pyrene [PMID 30157460]; bisphenol A [PMID 34186270]; bisphenol F [PMID 28628672, 34186270]; butan-1-ol [PMID 29432896]; cadmium atom [PMID 35301059]; cisplatin [PMID 27594783]; dexamethasone [PMID 28628672]; enzyme inhibitor [PMID 23301498]; indometacin [PMID 28628672]; methapyrilene [PMID 30157460]; nickel sulfate [PMID 22714537]; paracetamol [PMID 22230336]; selenomethylselenocysteine [PMID 18514395]; sodium arsenite [PMID 30528433, 34032870]; temozolomide [PMID 31758290]; valproic acid [PMID 29154799].